enviPath rule substituted Cyclohexanone > substituted Cyclohexenone: [#6:8]-[#6:3]-1-[#6:4]-[#6:1]([H])([H])-[#6:2]([H])(-[#6:9])-[#6:5](=[O:7])-[#6:6]-1>>[#6:8]-[#6:3]-1-[#6:4]-[#6:1]([H])=[#6:2](-[#6:9])-[#6:5](=[O:7])-[#6:6]-1

[#6:8]-[#6:3]-1-[#6:4]-[#6:1]([H])([H])-[#6:2]([H])(-[#6:9])-[#6:5](=[O:7])-[#6:6]-1
[#6:8]-[#6:3]-1-[#6:4]-[#6:1]([H])=[#6:2](-[#6:9])-[#6:5](=[O:7])-[#6:6]-1